EPT1, bifunctional diacylglycerol cholinephosphotransferase/ethanolaminephosphotransferase (Saccharomyces cerevisiae S288c)

Lipid-related gene in the LIPID MAPS Proteome Database (LMP007050). Gene ID 856523. UniProt P22140.

Synonyms: -
Alternate names: bifunctional diacylglycerol cholinephosphotransferase/ethanolaminephosphotransferase
EC Number: 2.7.8.1
Biophysicochemical Properties: Kinetic parameters: KM=120 uM for CDP-choline {ECO:0000269 PubMed:1847919}; KM=29 uM for CDP-dimethylethanolamine {ECO:0000269 PubMed:1847919}; KM=29 uM for CDP-monomethylethanolamine {ECO:0000269 PubMed:1847919}; KM=22 uM for CDP-ethanolamine {ECO:0000269 PubMed:1847919}; Vmax=0.62 nmol/min/mg enzyme for CDP-choline {ECO:0000269 PubMed:1847919}; Vmax=0.42 nmol/min/mg enzyme for CDP-dimethylethanolamine {ECO:0000269 PubMed:1847919}; Vmax=0.27 nmol/min/mg enzyme for CDP-monomethylethanolamine {ECO:0000269 PubMed:1847919}; Vmax=1.35 nmol/min/mg enzyme for CDP-ehylethanolamine {ECO:0000269 PubMed:1847919};
Catalytic Activity: CDP-choline + 1,2-diacyl-sn-glycerol = CMP + a phosphatidylcholine.
Catalytic Activity: CDP-ethanolamine + 1,2-diacyl-sn-glycerol = CMP + a phosphatidylethanolamine.
Cofactor: Name=Mg(2+); Xref=ChEBI:CHEBI:18420; Evidence={ECO:0000269 PubMed:1847919};
Enzyme Regulation: Requires a divalent cation activator, and is inhibited by CMP. Activated by phospholipids, especially phosphatidylcholine. {ECO:0000269 PubMed:1847919}.
Function: Catalyzes the final step in the CDP-ethanolamine route leading to phosphatidylethanolamine (PE). Can also catalyze the formation of phosphatidylcholine (PC) from CDP-choline, but does not substantially contribute to PC biosynthesis. Preferentially uses CDP-dimethylethanolamine and CDP-propanolamine as aminoalcohol substrates. Shows highest activity toward di- unsaturated diacylglycerol species as lipid substrates. The CDP- ethanolamine pathway may play a role in maintaining the proper PE species distribution. {ECO:0000269 PubMed:15225629, ECO:0000269 PubMed:1847919, ECO:0000269 PubMed:2848840, ECO:0000269 PubMed:7961445, ECO:0000269 PubMed:7961735}.
Induction: Repressed by inositol. Repression is dependent on the presence of CPT1. {ECO:0000269 PubMed:7961831}.
Pathway: Phospholipid metabolism; phosphatidylcholine biosynthesis; phosphatidylcholine from phosphocholine: step 2/2.
Pathway: Phospholipid metabolism; phosphatidylethanolamine biosynthesis; phosphatidylethanolamine from ethanolamine: step 3/3.
Similarity: Belongs to the CDP-alcohol phosphatidyltransferase class-I family. {ECO:0000305}.
Subcellular Location: Golgi apparatus membrane; Multi-pass membrane protein.
KEGG pathways: Ether lipid metabolism; Glycerophospholipid metabolism
BioCyc pathways: phosphatidylcholine resynthesis via glycerophosphocholine
GO function: diacylglycerol cholinephosphotransferase activity (IDA); ethanolaminephosphotransferase activity (IDA)
GO process: CDP-choline pathway (IDA); phosphatidylcholine biosynthetic process (IDA); phosphatidylethanolamine biosynthetic process (IDA)
GO component: Golgi apparatus (IEA); integral component of membrane (IEA)
Domains: CDP-alcohol phosphatidyltransferase; Choline/ethanolamine phosphotransferase